L-histidine biosynthesis in Staphylococcus aureus (strain Mu3 / ATCC 700698)

Class: Amino-acid biosynthesis

Sub-pathway: L-histidine from 5-phospho-alpha-D-ribose 1-diphosphate
Step 1 of 9: ATP phosphoribosyltransferase, gene hisG (SAHV_2663), UniProt A7X770, EC 2.4.2.17
  1-(5-phospho-beta-D-ribosyl)-ATP + diphosphate = 5-phospho-alpha-D-ribose 1-diphosphate + ATP [RHEA:18473]
  Location: Cytoplasm
  Function: Catalyzes the condensation of ATP and 5-phosphoribose 1-diphosphate to form N'-(5'-phosphoribosyl)-ATP (PR-ATP). Has a crucial role in the pathway because the rate of histidine biosynthesis seems to be controlled primarily by regulation of HisG enzymatic activity.
  Evidence for the pathway: by sequence model
Step 1 of 9: ATP phosphoribosyltransferase regulatory subunit, gene hisZ (SAHV_2664), UniProt A7X771
  Location: Cytoplasm
  Function: Required for the first step of histidine biosynthesis. May allow the feedback regulation of ATP phosphoribosyltransferase activity by histidine.
  Evidence for the pathway: by sequence model
Step 4 of 9: 1-(5-phosphoribosyl)-5-[(5-phosphoribosylamino)methylideneamino] imidazole-4-carboxamide isomerase, gene hisA (SAHV_2658), UniProt A7X764, EC 5.3.1.16
  1-(5-phospho-beta-D-ribosyl)-5-[(5-phospho-beta-D-ribosylamino)methylideneamino]imidazole-4-carboxamide = 5-[(5-phospho-1-deoxy-D-ribulos-1-ylimino)methylamino]-1-(5-phospho-beta-D-ribosyl)imidazole-4-carboxamide [RHEA:15469]
  Location: Cytoplasm
  Evidence for the pathway: by sequence model
Step 5 of 9: Imidazole glycerol phosphate synthase subunit HisF, gene hisF (SAHV_2657), UniProt A7X763, EC 4.3.2.10
  5-[(5-phospho-1-deoxy-D-ribulos-1-ylimino)methylamino]-1-(5-phospho-beta-D-ribosyl)imidazole-4-carboxamide + L-glutamine = D-erythro-1-(imidazol-4-yl)glycerol 3-phosphate + 5-amino-1-(5-phospho-beta-D-ribosyl)imidazole-4-carboxamide + L-glutamate + H(+) [RHEA:24793]
  Location: Cytoplasm
  Evidence for the pathway: by sequence model
Step 6 of 9: Imidazoleglycerol-phosphate dehydratase, gene hisB (SAHV_2660), UniProt A7X766, EC 4.2.1.19
  D-erythro-1-(imidazol-4-yl)glycerol 3-phosphate = 3-(imidazol-4-yl)-2-oxopropyl phosphate + H2O [RHEA:11040]
  Location: Cytoplasm
  Evidence for the pathway: by sequence model
Step 7 of 9: Histidinol-phosphate aminotransferase, gene hisC (SAHV_0721), UniProt A7WZL0, EC 2.6.1.9
  L-histidinol phosphate + 2-oxoglutarate = 3-(imidazol-4-yl)-2-oxopropyl phosphate + L-glutamate [RHEA:23744]
  Cofactors: pyridoxal 5'-phosphate
  Evidence for the pathway: by sequence model
